Compound: 17beta-Hydroxy-4,4,17-trimethylandrost-5-en-3-one
KEGG compound C15413

Properties:
Formula: C22H34O2
Exact mass: 330.2559
Mol weight: 330.50

Cross-references:
PubChem: 17396410
NIKKAJI: J2.794.398E
